N-Oleoyldopamine
KEGG compound C12272

[Properties]
  Formula: C26H43NO3
  Exact mass: 417.3243
  Mol weight: 417.62

[Pathways]
  Neuroactive ligand-receptor interaction (map04080)

[Classification]
  Lipids > FA  Fatty acyls > FA08 Fatty amides > FA0802 N-acyl amines

[Cross-references]
  PubChem: 14417
  ChEBI: 31883
  LIPIDMAPS: LMFA08020140
  NIKKAJI: J467.921K
